Possible Homo sapiens genes, matched automatically to the figure's text: PRKCH, PTK2, CBLB

Caption: Proposed pathway by which DNDA inhibits the migration of A549 cells by PKC-ι/FAK ubiquitination via Cbl-b.
Paper: Effects of Atypical Protein Kinase C Inhibitor (DNDA) on Lung Cancer Proliferation and Migration by PKC-ι/FAK Ubiquitination Through the Cbl-b Pathway. Raja Reddy BommaReddy, et al. Onco Targets Ther. 2020;13:1661-1676. PMC7047975, Figure 12
Pathway figure: Proposed pathway by which DNDA inhibits the migration of A549 cells by PKC-ι/FAK ubiquitination via Cbl-b
